CSWSS
Homo sapiens, PhosphoSitePlus disease-associated sites

Proteins with other changes (1):
- GRIN2A (glutamate ionotropic receptor NMDA type subunit 2A): Y1387-p mutation of site; PMID 23933820
